Alcohol dehydrogenase leading to reproductive dysfunction
Adverse outcome pathway 465, AOP-Wiki

Abstract:
We propose this AOP associated with reproduction dysfunction based on literature. This AOP is defined as MIE when the expression of Alcohol dehydrogenase (ADH) gene is up-regulated when exposed to Di(2-ethylhexyl) phthalate (DEHP) in animal model. Di(2-ethylhexyl) phthalate (DEHP) is an industrial additive that is widely used as a plasticizer. DEHP is often found in freshwater ecosystems and many freshwater species have been exposed to natural aquatic systems. ADH is a metabolizing enzyme produced in response to exposure to DEHP. ADH could increase estrogen levels. It causes gynaecological cancers and reproductive dysfunction. We will make an AOP with a focus on reproduction dysfunction.
The estrogen-associated receptor gene (ERR), involved in reproductive metabolism, is one of the downstream components of the ADH signalling pathway. Vitellogenin mRNA is placed in ERR downstream and is involved in ovarian maturation and vitellogenesis expression/pathway inactivation. Vitellogenesis causes an imbalance between the sex ratio (F/M) and body length. It is the reason for developmental abnormalities and mortality.

Events in order:
1. Molecular initiating event: Increase, Alcohol dehydrogenase [molecular level]
2. Key event: Increased, Estrogen receptor (ER) activity [molecular level]
3. Key event: Increase, Vitellogenin mRNA [molecular level]
4. Key event: Delay, Ovarian maturation [cellular level]
5. Key event: Increase, Body volume of female adults [individual level]
6. Key event: Increase, sex ratio (F/M) [individual level]
7. Key event: Increase, developmental abnormalities [individual level]
8. Key event: Increase, Mortality [individual level]

Causal links:
- Increase, Alcohol dehydrogenase leads to Increased, Estrogen receptor (ER) activity (adjacent, evidence moderate, quantitative understanding moderate)
- Increased, Estrogen receptor (ER) activity leads to Increase, Vitellogenin mRNA (adjacent, evidence moderate, quantitative understanding moderate)
- Increase, Vitellogenin mRNA leads to Delay, Ovarian maturation (adjacent, evidence moderate, quantitative understanding moderate)
- Delay, Ovarian maturation leads to Increase, Body volume of female adults (adjacent, evidence moderate, quantitative understanding moderate)
- Delay, Ovarian maturation leads to Increase, sex ratio (F/M) (adjacent, evidence moderate, quantitative understanding moderate)
- Increase, Body volume of female adults leads to Increase, developmental abnormalities (adjacent, evidence moderate, quantitative understanding moderate)
- Increase, sex ratio (F/M) leads to Increase, developmental abnormalities (adjacent, evidence moderate, quantitative understanding moderate)
- Increase, developmental abnormalities leads to Increase, Mortality (adjacent, evidence moderate, quantitative understanding moderate)

Development strategy:
Based on a literature review, we proposed the conceptual AOP framework associated with alcohol dehydrogenase leading to reproductive dysfunction. The molecular mechanism of alcohol dehydrogenase’s reproduction is relatively clear based on the paper. However, the supporting information on alcohol dehydrogenase and related KEs is not sufficient yet. We believe our animal model experiment data and further gene analysis can validate the key regulators in the suggested AOP. Then, we can suggest essentiality and evidence for each KEs based on animal model studies. The process for this AOP validation needs at least one year.

Known modulating factors:
Modulating Factor (MF) | Influence or Outcome | KER(s) involved
| |